Organism: Halalkalibacterium halodurans (strain ATCC BAA-125 / DSM 18197 / FERM 7344 / JCM 9153 / C-125) (Bacillus halodurans)

Sub-pathway: (S)-tetrahydrodipicolinate from L-aspartate
Step 3 of 4: 4-hydroxy-tetrahydrodipicolinate synthase 1, gene dapA1 (BH1742), UniProt Q9KC32, EC 4.3.3.7
  L-aspartate 4-semialdehyde + pyruvate = (2S,4S)-4-hydroxy-2,3,4,5-tetrahydrodipicolinate + H2O + H(+) [RHEA:34171]
  Location: Cytoplasm
  Function: Catalyzes the condensation of (S)-aspartate-beta-semialdehyde [(S)-ASA] and pyruvate to 4-hydroxy-tetrahydrodipicolinate (HTPA).
  Evidence for the pathway: by sequence model
Step 3 of 4: 4-hydroxy-tetrahydrodipicolinate synthase 2, gene dapA2 (BH2399), UniProt Q9KA91, EC 4.3.3.7
  L-aspartate 4-semialdehyde + pyruvate = (2S,4S)-4-hydroxy-2,3,4,5-tetrahydrodipicolinate + H2O + H(+) [RHEA:34171]
  Location: Cytoplasm
  Function: Catalyzes the condensation of (S)-aspartate-beta-semialdehyde [(S)-ASA] and pyruvate to 4-hydroxy-tetrahydrodipicolinate (HTPA).
  Evidence for the pathway: by sequence model
Step 4 of 4: 4-hydroxy-tetrahydrodipicolinate reductase, gene dapB (BH1680), UniProt Q9KC93, EC 1.17.1.8
  (S)-2,3,4,5-tetrahydrodipicolinate + NAD(+) + H2O = (2S,4S)-4-hydroxy-2,3,4,5-tetrahydrodipicolinate + NADH + H(+) [RHEA:35323]
  (S)-2,3,4,5-tetrahydrodipicolinate + NADP(+) + H2O = (2S,4S)-4-hydroxy-2,3,4,5-tetrahydrodipicolinate + NADPH + H(+) [RHEA:35331]
  Location: Cytoplasm
  Evidence for the pathway: by sequence model

Sub-pathway: LL-2,6-diaminopimelate from (S)-tetrahydrodipicolinate (acetylase route)
Step 1 of 3: 2,3,4,5-tetrahydropyridine-2,6-dicarboxylate N-acetyltransferase, gene dapH (BH2669), UniProt Q9K9H8, EC 2.3.1.89
  (S)-2,3,4,5-tetrahydrodipicolinate + acetyl-CoA + H2O = L-2-acetamido-6-oxoheptanedioate + CoA [RHEA:13085]
  Function: Catalyzes the transfer of an acetyl group from acetyl-CoA to tetrahydrodipicolinate.
  Evidence for the pathway: by sequence model
Step 3 of 3: N-acetyldiaminopimelate deacetylase, gene BH2668, UniProt Q9K9H9, EC 3.5.1.47
  N-acetyl-(2S,6S)-2,6-diaminopimelate + H2O = (2S,6S)-2,6-diaminopimelate + acetate [RHEA:20405]
  Evidence for the pathway: by sequence model

Sub-pathway: DL-2,6-diaminopimelate from LL-2,6-diaminopimelate
Step 1 of 1: Diaminopimelate epimerase, gene dapF (BH3412), UniProt Q9K7F0, EC 5.1.1.7
  (2S,6S)-2,6-diaminopimelate = meso-2,6-diaminopimelate [RHEA:15393]
  Location: Cytoplasm
  Function: Catalyzes the stereoinversion of LL-2,6-diaminopimelate (L,L-DAP) to meso-diaminopimelate (meso-DAP), a precursor of L-lysine and an essential component of the bacterial peptidoglycan.
  Evidence for the pathway: by sequence model

Sub-pathway: L-lysine from DL-2,6-diaminopimelate
Step 1 of 1: Diaminopimelate decarboxylase, gene lysA (BH1544), UniProt Q9KCM5, EC 4.1.1.20
  meso-2,6-diaminopimelate + H(+) = L-lysine + CO2 [RHEA:15101]
  Cofactors: pyridoxal 5'-phosphate
  Evidence for the pathway: by sequence model

Pathway: L-lysine biosynthesis via DAP pathway (amino-acid biosynthesis) in Halalkalibacterium halodurans (strain ATCC BAA-125 / DSM 18197 / FERM 7344 / JCM 9153 / C-125) (Bacillus halodurans).
